Organism: Homo sapiens
Source: PhosphoSitePlus regulatory sites

Modified sites with a known effect (4):
- S11 phosphorylation: AAAAKKGsEQESVKE | function: protein conformation | PMID 21740913
- Y70 phosphorylation: HKETGNHyAMKILDK | domain Pkinase | function: molecular association, regulation; intracellular localization; enzymatic activity, induced | process: cytoskeletal reorganization | protein binding: LARP2 (induced); AKAP9 (induced); AKAP5 (disrupted); CDK5RAP2 (induced); PDE4DIP (induced); LARP (induced); ANXA1 (induced) | PMID 30274258
- T198 phosphorylation: RVKGRTWtLCGTPEY | domain Pkinase | function: protein stabilization; protein conformation; phosphorylation; enzymatic activity, induced | process: endocytosis, inhibited | note: induces RhoA phosphorylation | PMID 15481030; 16026785; 22154087; 22493239; 34497151
- S339 phosphorylation: EEEEIRVsINEKCGK | function: protein stabilization; protein processing; protein conformation; phosphorylation; enzymatic activity, induced | note: optimal enzymatic activity; solublity of C-sub unit, phosphorylation of T198 site | PMID 15481030; 22154087; 22493239

Protein: PRKACA (protein kinase cAMP-activated catalytic subunit alpha)
Protein type: EC 2.7.11.11; KINASE; Kinase, protein; Protein kinase, AGC; Protein kinase, Ser/Thr (non-receptor)
UniProt: P17612
